microRNA: hsa-miR-3120-5p
Species: Homo sapiens
Database: miRTarBase
Content: experimentally tested microRNA to target interactions; genes are those of the organism named

Weak evidence from HITS-CLIP, PMID 19536157 (25):
KSR2, LINC03040, MACC1, DSTYK, ABCF2, RAB11FIP4, RPF2, PTGS1, NPVF, DTX1, SUSD1, TOR1A, P2RY6, SYDE2, TERF1, GMPS, TRAT1, ENTHD1, UBE2W, GARIN1A, TMEM132E-DT, MSH3, RASSF2, ADAMTS17, PGM2L1

Weak evidence from HITS-CLIP, PMID 23313552 (13):
TNFRSF13C OR7D2 NXN TIMM29 CLPB PLA2G2C TMEM184C MCM10 RUFY2 SGSM2 NAA30 TUFT1 MXRA7

Weak evidence from HITS-CLIP, PMID 23706177 (2):
PARD6B, KCNE4

Weak evidence from HITS-CLIP, PMID 23824327 (47):
ASGR2, LSAMP, SYTL4, GLIPR1L2, PLEKHA6, SPC24, ANKRD9, NRIP2, PDE3A, CORO2A, ACOT9, STAT5A, PRCP, LMX1A, NUDCD3, TACO1, EMCN, CFHR5, PITPNM3, FAM110A, NPAP1, CALHM5, B3GALT5, MC2R, TIPE2,
CACNG8, EXOC7, FREM2, BSND, PIWIL2, NHERF2, ZDHHC20, LINS1, IPO9, MOB4, HSPE1-MOB4, ARSL, CTCFL, MCM8, NAV2, GABRA1, GINM1, PLCXD3, KLF2, PHF21B, POU2F2, CDC14B

Weak evidence from HITS-CLIP, PMID 24906430 (7):
SPRYD4 ANGPT4 CD300E ZNF703 ABCF3 ACSM2A HRK

Weak evidence from HITS-CLIP, PMID 27418678 (3):
- OSTF1 (osteoclast stimulating factor 1)
- ARSD (arylsulfatase D)
- MON1B (MON1 vesicular trafficking associated B)

Weak evidence from PAR-CLIP, PMID 20371350 (3):
HSPB6, KATNAL1, LZIC

Weak evidence from PAR-CLIP, PMID 21572407 (16):
AKR7A2, BDP1, CNBP, CXCL10, EIF3H, GAPVD1, GUF1, IFNAR2, MRPS10, NAXD, PARP2, PHLPP2, PLPP3, POLR3K, SACK1F, TRAPPC2

Weak evidence from PAR-CLIP, PMID 22012620 (5):
- ARL8B (ARF like GTPase 8B)
- ERI1 (exoribonuclease 1)
- OLR1 (oxidized low density lipoprotein receptor 1)
- TRAF3IP2 (TRAF3 interacting protein 2)
- WNT10A (Wnt family member 10A)

Weak evidence from PAR-CLIP, PMID 22100165 (1):
LOX

Weak evidence from PAR-CLIP, PMID 22291592 (4):
TGIF2, CYP1A1, PADI3, HEMK2

Weak evidence from PAR-CLIP, PMID 23446348 (5):
ICMT, TEP1, UGDH, URGCP, ZNF622

Weak evidence from PAR-CLIP, PMID 23592263 (2):
KIFC2, MDM4

Weak evidence from PAR-CLIP, PMID 24398324 (1):
- ACVR1B (activin A receptor type 1B)

Weak evidence from PAR-CLIP, PMID 26701625 (9):
ESS2, FEM1A, MBD3, PHB2, POLL, PTPA, RPS6KA4, TMEM33, ZNF704

Weak evidence from PAR-CLIP, PMID 27292025 (13):
PDF, MARCHF6, GEMIN6, ZNF555, ACER2, TERF2, BCAS4, EMC1, C6orf141, PXMP4, CAMLG, IL17RB, KLF10
